Pcdh18 (MGI:MGI:1920423)
Organism: Mus musculus
Type: Gene Ontology causal activity model

Annotated activities:
- Pcdh18 acts causally upstream of or within calcium-dependent cell-cell adhesion [sequence orthology: PMID 11716507]